MNXR156280: CDP-ethanolamine: diacylglycerol ethanolamine phosphotransferase (18:0/18:2(9Z,12Z))

Reaction: 1,2-Diacyl-sn-glycerol(18:0/18:2(9Z,12Z)) + CDP-ethanolamine = Phosphatidylethanolamine(18:0/18:2(9Z,12Z)) + CMP
Not balanced or not checked.

The same reaction in each source database:
- BiGG ETHAPT_STC_LNA_c (CDP-ethanolamine: diacylglycerol ethanolamine phosphotransferase (18:0/18:2(9Z,12Z))): CMP C9H12N3O8P + H+ + Phosphatidylethanolamine(18:0/18:2(9Z,12Z)) = CDPethanolamine C11H19N4O11P2 + 1,2-Diacyl-sn-glycerol(18:0/18:2(9Z,12Z))
